Relations of Homo sapiens MIR211 in Comparative Toxicogenomics Database, through Pathway Commons

MIR211 is affected by Resveratrol [PMID 23557933]; Zinc deficiency [PMID 22171008]; benzo[a]pyrene [PMID 27901495]; bisphenol A [PMID 31601247]; chromium(6+) [PMID 35101437].